FOXN2: pathway-derived functional interactions
Reactome functional interaction network. Organism: Homo sapiens.

- FOXN2 is acted on by [expression control] E2F6, MAFF, MAFK, PAX5, SREBF1.